References for The Outer Membrane Porin, PorH (PorH) Family (TC 1.B.59)

Abdali, N., F. Younas, S. Mafakheri, K.R. Pothula, U. Kleinekathöfer, A. Tauch, and R. Benz. (2018). Identification and characterization of smallest pore-forming protein in the cell wall of pathogenic Corynebacterium urealyticum DSM 7109. BMC Biochem 19: 3.
Barth, E., M.A. Barceló, C. Kläckta, and R. Benz. (2010). Reconstitution experiments and gene deletions reveal the existence of two-component major cell wall channels in the genus Corynebacterium. J. Bacteriol. 192: 786-800.
Hünten, P., B. Schiffler, F. Lottspeich, and R. Benz. (2005). PorH, a new channel-forming protein present in the cell wall of Corynebacterium efficiens and Corynebacterium callunae. Microbiology 151: 2429-2438.
Hünten, P., N. Costa-Riu, D. Palm, F. Lottspeich, and R. Benz. (2005). Identification and characterization of PorH, a new cell wall channel of Corynebacterium glutamicum. Biochim. Biophys. Acta. 1715: 25-36.
Marchand, C.H., C. Salmeron, R. Bou Raad, X. Méniche, M. Chami, M. Masi, D. Blanot, M. Daffé, M. Tropis, E. Huc, P. Le Maréchal, P. Decottignies, and N. Bayan. (2012). Biochemical disclosure of the mycolate outer membrane of Corynebacterium glutamicum. J. Bacteriol. 194: 587-597.
Rath, P., O. Saurel, M. Tropis, M. Daffé, P. Demange, and A. Milon. (2013). NMR localization of the O-mycoloylation on PorH, a channel forming peptide from Corynebacterium glutamicum. FEBS Lett. 587: 3687-3691.
Rath, P., P. Demange, O. Saurel, M. Tropis, M. Daffé, V. Dötsch, A. Ghazi, F. Bernhard, and A. Milon. (2011). Functional expression of the PorAH channel from Corynebacterium glutamicum in cell-free expression systems: implications for the role of the naturally occurring mycolic acid modification. J. Biol. Chem. 286: 32525-32532.
Schiffler, B., E. Barth, M. Daffé, and R. Benz. (2007). Corynebacterium diphtheriae: identification and characterization of a channel-forming protein in the cell wall. J. Bacteriol. 189: 7709-7719.